Solute carrier family 1 member 1 (gene SLC1A1, UniProt A5HSH0, BMDBP02140)

Organism: Bos taurus
Type: enzyme
General function: Involved in glutamate:sodium symporter activity

Associated metabolites:
Malonic acid